CDC21 (SGD:S000005600)
Organism: Saccharomyces cerevisiae S288C
Type: Gene Ontology causal activity model

Annotated activities:
- CDC21 acts in dTMP biosynthetic process [PMID 794696]
- CDC21 has thymidylate synthase activity [PMID 6287238]
Other statements:
- CDC21 (located in nuclear periphery) [PMID 8132557]